E3 ubiquitin ligase: LHX1 (LIM homeobox 1)
Species: Homo sapiens
Database: UbiBrowser, known E3 ligase substrates
Description: E3 family: Other

Substrates (1):
- LIMK1 (LIM domain kinase 1): PMID 22199232
